L-histidine biosynthesis in Nitrosomonas europaea (strain ATCC 19718 / CIP 103999 / KCTC 2705 / NBRC 14298)

Class: Amino-acid biosynthesis

Sub-pathway: L-histidine from 5-phospho-alpha-D-ribose 1-diphosphate
Step 1 of 9: ATP phosphoribosyltransferase, gene hisG (NE0871), UniProt Q82W27, EC 2.4.2.17
  1-(5-phospho-beta-D-ribosyl)-ATP + diphosphate = 5-phospho-alpha-D-ribose 1-diphosphate + ATP [RHEA:18473]
  Location: Cytoplasm
  Evidence for the pathway: by sequence model
Step 1 of 9: ATP phosphoribosyltransferase regulatory subunit, gene hisZ (NE1282), UniProt Q82V28
  Location: Cytoplasm
  Function: Required for the first step of histidine biosynthesis. May allow the feedback regulation of ATP phosphoribosyltransferase activity by histidine.
  Evidence for the pathway: by sequence model
Step 2 of 9: Phosphoribosyl-ATP pyrophosphatase, gene hisE (NE0641), UniProt Q82WM7, EC 3.6.1.31
  1-(5-phospho-beta-D-ribosyl)-ATP + H2O = 1-(5-phospho-beta-D-ribosyl)-5'-AMP + diphosphate + H(+) [RHEA:22828]
  Location: Cytoplasm
  Evidence for the pathway: by sequence model
Step 3 of 9: Phosphoribosyl-AMP cyclohydrolase, gene hisI (NE0642), UniProt Q82WM6, EC 3.5.4.19
  1-(5-phospho-beta-D-ribosyl)-5'-AMP + H2O = 1-(5-phospho-beta-D-ribosyl)-5-[(5-phospho-beta-D-ribosylamino)methylideneamino]imidazole-4-carboxamide [RHEA:20049]
  Cofactors: Mg(2+), Zn(2+)
  Location: Cytoplasm
  Function: Catalyzes the hydrolysis of the adenine ring of phosphoribosyl-AMP.
  Evidence for the pathway: by sequence model
Step 4 of 9: 1-(5-phosphoribosyl)-5-[(5-phosphoribosylamino)methylideneamino] imidazole-4-carboxamide isomerase, gene hisA (NE0644), UniProt Q82WM5, EC 5.3.1.16
  1-(5-phospho-beta-D-ribosyl)-5-[(5-phospho-beta-D-ribosylamino)methylideneamino]imidazole-4-carboxamide = 5-[(5-phospho-1-deoxy-D-ribulos-1-ylimino)methylamino]-1-(5-phospho-beta-D-ribosyl)imidazole-4-carboxamide [RHEA:15469]
  Location: Cytoplasm
  Evidence for the pathway: by sequence model
Step 5 of 9: Imidazole glycerol phosphate synthase subunit HisF, gene hisF (NE0643), UniProt Q820Q0, EC 4.3.2.10
  5-[(5-phospho-1-deoxy-D-ribulos-1-ylimino)methylamino]-1-(5-phospho-beta-D-ribosyl)imidazole-4-carboxamide + L-glutamine = D-erythro-1-(imidazol-4-yl)glycerol 3-phosphate + 5-amino-1-(5-phospho-beta-D-ribosyl)imidazole-4-carboxamide + L-glutamate + H(+) [RHEA:24793]
  Location: Cytoplasm
  Function: IGPS catalyzes the conversion of PRFAR and glutamine to IGP, AICAR and glutamate. The HisF subunit catalyzes the cyclization activity that produces IGP and AICAR from PRFAR using the ammonia provided by the HisH subunit.
  Evidence for the pathway: by sequence model
Step 5 of 9: Imidazole glycerol phosphate synthase subunit HisH, gene hisH (NE0645), UniProt Q820D2, EC 4.3.2.10, 3.5.1.2
  5-[(5-phospho-1-deoxy-D-ribulos-1-ylimino)methylamino]-1-(5-phospho-beta-D-ribosyl)imidazole-4-carboxamide + L-glutamine = D-erythro-1-(imidazol-4-yl)glycerol 3-phosphate + 5-amino-1-(5-phospho-beta-D-ribosyl)imidazole-4-carboxamide + L-glutamate + H(+) [RHEA:24793]
  L-glutamine + H2O = L-glutamate + NH4(+) [RHEA:15889]
  Location: Cytoplasm
  Evidence for the pathway: by sequence model
Step 6 of 9: Imidazoleglycerol-phosphate dehydratase, gene hisB (NE0646), UniProt Q82WM4, EC 4.2.1.19
  D-erythro-1-(imidazol-4-yl)glycerol 3-phosphate = 3-(imidazol-4-yl)-2-oxopropyl phosphate + H2O [RHEA:11040]
  Location: Cytoplasm
  Evidence for the pathway: by sequence model
Step 7 of 9: Histidinol-phosphate aminotransferase 1, gene hisC1 (NE0647), UniProt Q82WM3, EC 2.6.1.9
  L-histidinol phosphate + 2-oxoglutarate = 3-(imidazol-4-yl)-2-oxopropyl phosphate + L-glutamate [RHEA:23744]
  Cofactors: pyridoxal 5'-phosphate
Step 7 of 9: Histidinol-phosphate aminotransferase 2, gene hisC2 (NE0336), UniProt Q82XE0, EC 2.6.1.9
  L-histidinol phosphate + 2-oxoglutarate = 3-(imidazol-4-yl)-2-oxopropyl phosphate + L-glutamate [RHEA:23744]
  Cofactors: pyridoxal 5'-phosphate
Step 9 of 9: Histidinol dehydrogenase, gene hisD (NE0872), UniProt Q82W26, EC 1.1.1.23
  L-histidinol + 2 NAD(+) + H2O = L-histidine + 2 NADH + 3 H(+) [RHEA:20641]
  Cofactors: Zn(2+)
  Function: Catalyzes the sequential NAD-dependent oxidations of L-histidinol to L-histidinaldehyde and then to L-histidine.
  Evidence for the pathway: by sequence model
